Cyba: innate immunity interactions
Curated in InnateDB. Organism: Mus musculus.

- Complex of 3 interactors (physical association). anti bait coimmunoprecipitation, macrophage, ascites, PMID 22423966
- Complex of 3 interactors (physical association). pull down, PMID 21551061; anti tag coimmunoprecipitation, macrophage, ascites, PMID 21551061
- Complex of 5 interactors (physical association). anti tag coimmunoprecipitation, macrophage, ascites, PMID 22423966
- KIAA0226 interacts with Cyba (physical association). anti tag coimmunoprecipitation, macrophage, ascites, PMID 22423967; anti tag coimmunoprecipitation, macrophage, ascites, PMID 22423966